Organism: Monascus pilosus KACC 42430
Core enzymes: NR-PKS

Genes, in cluster order
- MpPKS5 (2362MpPKS5; AGN71604.1; 2689 aa, -): polyketide synthase MpPKS5
- mppR1 (2363R1; AGN71605.1; 602 aa, +): transcription factor MppR1
- mppA (2364A; AGN71606.1; 303 aa, -): short-chain dehydrogenase/reductase MppA
- mppB (2365B; AGN71607.1; 455 aa, +): acetyltransferase MppB
- mppC (2366C; AGN71608.1; 342 aa, -): aldo-keto reductase MppC
- mppD1 (2367B; AGN71609.1; 454 aa, +): FAD-linked oxidoreductase MppD1
- mppD2 (2367B; AGN71609.1; 273 aa, +): esterase MppD2
- mppE (2368E; AGN71610.1; 369 aa, -): medium-chain dehydrogenase/reductase MppE
- mppR2 (2370R2; AGN71612.1; 785 aa, +): transcription factor MppR2
- MpFasA2 (2371MpFasA2; AGN71613.1; 1845 aa, -): fatty acid synthase subunit alpha MpFasA2
- MpFasB2 (2372MpFasB2; AGN71614.1; 2014 aa, +): fatty acid synthase subunit beta MpFasB2
- mppF (2381F; AGN71623.1; 436 aa, -): FAD-dependent monooxygenase MppF

References: PMID 23504076, doi:10.1007/s00253-013-4745-9

The cluster makes rubropunctatin (FunBGCs FBGC00082).